anaphylaxis
Organism: Homo sapiens
Source: DisGeNet, disease

Members (4):
- ASPG, KNG1, LTB4R, NLRP3